Target: IL6R+IL6ST
Organism: Homo sapiens
Identifier: complex of P08887_P40189

Regulation collected from pathway and interaction resources:
1. IL6 (Interleukin-6) activates IL6R+IL6ST [CellChatDB, DLRP, HPMR, ICELLNET, KEGG-MEDICUS; PMID 12829785, 14557255, 3136546, 8293462, 9143707]
2. Signalling regulators without a cited paper, each activates IL6R+IL6ST: CLCF1, CNTF, CTF1, IL11, IL13, IL27, IL31, LIF, OSM [KEGG-MEDICUS]

Intercellular roles and location: adhesion, cell adhesion, cell surface, ecm, extracellular, ligand, plasma membrane, plasma membrane transmembrane, receptor, secreted, transmembrane